PWAR5 (Homo sapiens): relations recorded in Comparative Toxicogenomics Database
This database curates links between chemicals and genes. Its gene-to-gene pairs are inferred by rule, often only because both genes are linked to the same chemical, so the cited papers may not show a direct effect.

PWAR5 has its expression controlled by NOG [PMID 27188386].
PWAR5 is affected by 17beta-estradiol [PMID 23019147]; aflatoxin B1 [PMID 27153756]; benzo[a]pyrene [PMID 27901495]; bisphenol A [PMID 31601247]; chromium(6+) [PMID 30690063]; dorsomorphin [PMID 27188386]; entinostat [PMID 26272509]; ethanol [PMID 28986285]; geldanamycin [PMID 26705709]; methylmercury chloride [PMID 28001369]; phenylmercury acetate [PMID 26272509, 27188386]; rotenone [PMID 29955902]; sunitinib [PMID 31533062]; valproic acid [PMID 27188386, 28001369].